R-linalool synthase
EC 4.2.3.26
Class: Lyases > Carbon-oxygen lyases > Acting on phosphates
Systematic name: geranyl-diphosphate diphosphate-lyase [(3R)-linalool-forming]
Also called: (3R)-linalool synthase; (-)-3R-linalool synthase

[Reaction]
geranyl diphosphate + H2O = (3R)-linalool + diphosphate

[Reactions in KEGG]
Geranyl diphosphate + H2O <=> (-)-Linalool + Diphosphate (R07632)

[Substrates]
geranyl diphosphate; H2O

[Products]
(3R)-linalool; diphosphate

[Pathways]
Monoterpenoid biosynthesis (map00902)
Biosynthesis of secondary metabolites (map01110)

[Comment]
Geranyl diphosphate cannot be replaced by isopentenyl diphosphate (3-methylbut-3-en-1-yl diphosphate), prenyl diphosphate, farnesyl diphosphate or geranylgeranyl diphosphate as substrate [1]. Requires Mg2+ or Mn2+ for activity. Unlike many other monoterpene synthases, only a single product, (3R)-linalool, is formed.

[Orthologs]
(3R)-linalool synthase (K15087)

[History]
EC 4.2.3.26 created 2006

[References]
Jia JW et al. (3R)-Linalool synthase from Artemisia annua L.: cDNA isolation, characterization, and wound induction. Arch Biochem Biophys 372:143-9 (1999) PMID:10562427
Crowell AL et al. Molecular cloning and characterization of a new linalool synthase. Arch Biochem Biophys 405:112-21 (2002) PMID:12176064
